ADGRE3 (egf-like module containing, mucin-like, hormone receptor-like 3)
Signalling relations curated in SPIKE. Organism: Homo sapiens.

- Member of: Adhesion GPCRs (family)